2-Hydroxy-7-hydroxymethylchromene-2-carboxylate (cpd09809) in ModelSEED biochemistry

formula C11H9O5, charge -1, mass 221.0; SMILES O=C([O-])C1(O)C=Cc2ccc(CO)cc2O1; InChIKey RAPNWMUVBAAVEA-UHFFFAOYSA-M

KEGG C14106

Formed in:
- O2 + 1,2-Dihydroxy-7-hydroxymethylnaphthalene => H+ + 2-Hydroxy-7-hydroxymethylchromene-2-carboxylate (rxn04741, EC 1.13.-.-)
- 2-Hydroxy-4-hydroxymethylbenzalpyruvate => 2-Hydroxy-7-hydroxymethylchromene-2-carboxylate (rxn04742, EC 5.3.99.-)